Curated chemical-gene interactions, Comparative Toxicogenomics Database
Organism: Sus scrofa

The compound results in increased activity of protein:
- ACHE (PMID 3697337)

Effects on cell and tissue processes:
- [deoxynivalenol affects bile acid metabolic process] which affects the abundance of the compound, in Jejunum, Enterocytes, Cell Line (PMID 37257635)

Compound: Deoxycholic Acid (MeSH D003840)
